Dopamine
Oryctolagus cuniculus, Comparative Toxicogenomics Database, MeSH D004298

Effects on cell and tissue processes:
- Dopamine results in increased regulation of blood pressure, in Blood Vessels (PMID 10949184)
- Dopamine results in increased regulation of heart rate, in Heart (PMID 10949184)
- bulbocapnine inhibits the reaction [Dopamine results in increased vasodilation], in Cardiovascular System (PMID 2429081)
- Butaclamol inhibits the reaction [Dopamine results in increased vasodilation], in Cardiovascular System (PMID 2429081)
- Dopamine results in increased vasodilation, in Cardiovascular System (PMID 2429081)
- Flupenthixol inhibits the reaction [Dopamine results in increased vasodilation], in Cardiovascular System (PMID 2429081)
- Haloperidol inhibits the reaction [Dopamine results in increased vasodilation], in Cardiovascular System (PMID 2429081)
- Sulpiride inhibits the reaction [Dopamine results in increased vasodilation], in Cardiovascular System (PMID 2429081)
